Relations of Homo sapiens SLC22A1 in Comparative Toxicogenomics Database, through Pathway Commons
Pathway Commons computed the links between genes from records about chemicals. Many just mean that two genes share a chemical or a treatment in the cited papers.

SLC22A1 catalyses a step that precedes the step catalysed by ADH1A [PMID 12399160, 19141712, 20103563]; CYP2C19 [PMID 19818743, 23831208, 24799337]; CYP3A4 [PMID 12920490, 15896247, 19818743, 23831208, 24799337, 27504015 and 1 more]; DCK [PMID 17530837, 19141712]; SULT1A1 [PMID 17293380, 24947867]; SULT1E1 [PMID 17293380, 24947867]; TYR [PMID 18001220, 24947867]; UGT1A1 [PMID 11442279, 14557274, 24947867]; UGT1A10 [PMID 14557274, 24947867]; UGT1A3 [PMID 15609409, 16738032, 24947867]; UGT1A7 [PMID 14557274, 15502008, 24947867]; UGT1A8 [PMID 14557274, 15502008, 24947867]; UGT1A9 [PMID 14557274, 24947867]; UGT2B15 [PMID 7835232, 24947867].
SLC22A1 changes the state of ACTB [PMID 21798748, 24947867]; AHR [PMID 10359656, 14644660, 14646185, 15169886, 17869316, 19034627 and 6 more]; ALB [PMID 1864287, 3158274, 7586947, 8383921, 11912245, 15814459 and 20 more]; APOA1 [PMID 24947867, 24963805]; APOB [PMID 12612140, 24947867]; APP [PMID 18537544, 22115781, 24947867, 27504015]; AR [PMID 15661808, 20148354, 24947867]; ARHGDIB [PMID 12874837, 24947867]; ATG12 [PMID 24947867, 25293876]; ATG5 [PMID 24947867, 25293876]; ATP5F1A [PMID 21798748, 24947867]; ATP5F1B [PMID 21798748, 24947867]; BAD [PMID 18455702, 24947867]; BAX [PMID 18455702, 21165570, 24947867]; BCL2L1 [PMID 18455702, 24947867]; BID [PMID 9260930, 11388889, 12110607, 15531508, 16141367, 16142924 and 19 more]; BIRC5 [PMID 18377872, 24947867]; CASP1 [PMID 9260930, 11388889, 12110607, 16141367, 16142924, 19239227 and 6 more]; CASP10 [PMID 21933852, 24947867]; CASP12 [PMID 9260930, 11388889, 12110607, 16141367, 16142924, 19239227 and 5 more]; CASP3 [PMID 9260930, 11388889, 12110607, 12672908, 12874837, 14505808 and 94 more]; CASP7 [PMID 14688022, 18787224, 21906609, 24947867, 25106415, 27050144]; CASP8 [PMID 17548900, 18359480, 18455702, 20096292, 21165570, 23727915 and 5 more]; CASP9 [PMID 15876423, 18331776, 18455702, 18787224, 19397994, 20096292 and 11 more]; CBR1 [PMID 24947867, 25526675, 25541467].
SLC22A1 changes the state of CCL2 [PMID 17191019, 20816778, 21371465, 21967610, 24947867, 31672514]; CCNB1 [PMID 19009557, 24947867]; CCND1 [PMID 22394507, 24947867]; CCNE1 [PMID 12934110, 24947867]; CD59 [PMID 17045307, 19357179]; CDK2 [PMID 11322924, 24947867]; CDKN1A [PMID 11322924, 12934110, 24947867]; CDKN1B [PMID 11322924, 24947867]; CEBPB [PMID 21857970, 24947867, 25875015]; COL1A1 [PMID 19814765, 24947867]; CSF2 [PMID 15180920, 18346843, 24947867]; CSNK2A1 [PMID 21798748, 24947867]; CSNK2A3 [PMID 21798748, 24947867]; CSNK2B [PMID 21798748, 24947867]; CTNNB1 [PMID 15670774, 24947867]; CXCL10 [PMID 21756928, 21967610, 24947867, 26066604]; CXCL8 [PMID 15180920, 16385087, 17588137, 17884996, 18958421, 19135038 and 10 more]; CYCS [PMID 18359480, 24947867]; CYP1A1 [PMID 10359656, 14644660, 14646185, 17869316, 19034627, 19286049 and 3 more]; CYP1A2 [PMID 10620351, 24947867]; CYP1B1 [PMID 21053930, 24947867]; EDN1 [PMID 19141712, 20021702, 23640862, 24947867]; EIF3F [PMID 21798748, 24947867]; EIF4E [PMID 15611226, 24947867]; EIF4EBP1 [PMID 15611226, 24947867].
SLC22A1 changes the state of EP300 [PMID 20153296, 21857970, 24947867]; ERBB2 [PMID 18655187, 24947867]; ESR1 [PMID 9751507, 11162928, 11502892, 14706564, 15182386, 15937998 and 6 more]; ESR2 [PMID 9751507, 11502892, 12224631, 14706564, 15182386, 15937998 and 2 more]; FOS [PMID 21857970, 24947867]; GADD45A [PMID 9260930, 11388889, 12110607, 16141367, 16142924, 19239227 and 6 more]; GPR35 [PMID 20919992, 21950657, 24947867]; GSDMD [PMID 24947867, 34791735]; GYPA [PMID 17358027, 19141712]; HEXB [PMID 24947867, 31672514]; HIF1A [PMID 17973296, 20153296, 24947867]; HLA-C [PMID 19629158]; HMGB1 [PMID 25106415, 25412314]; HSD11B1 [PMID 24947867, 25526675]; HSP90AA1 [PMID 18655187, 21798748, 24947867]; HSPA2 [PMID 21798748, 24947867]; IDO1 [PMID 24947867, 35906875]; IGFBP3 [PMID 16898267, 24947867]; IL13 [PMID 24947867, 31672514]; IL18 [PMID 24947867, 34791735]; IL1B [PMID 9260930, 11388889, 12110607, 16141367, 16142924, 17588137 and 25 more]; IL6 [PMID 9260930, 11388889, 12110607, 15630180, 16141367, 16142924 and 27 more]; INS [PMID 15531508, 25106415]; IQGAP1 [PMID 24397597, 24947867]; JUN [PMID 9260930, 10620351, 11388889, 12110607, 16141367, 16142924 and 9 more].
SLC22A1 changes the state of JUND [PMID 10620351, 24947867]; KCNA1 [PMID 9260930, 9830022, 12440152, 16006492, 21256917, 21513783 and 7 more]; KCNMA1 [PMID 9260930, 9830022, 12440152, 16006492, 21256917, 21413024 and 7 more]; KCNMB1 [PMID 9260930, 9830022, 12440152, 16006492, 21256917, 21413024 and 7 more]; KMT2A [PMID 17468513, 24947867]; LYZ [PMID 23355332, 24947867]; MAP1LC3B [PMID 24947867, 28251795]; MAP3K1 [PMID 9260930, 10737593, 11388889, 12110607, 16141367, 16142924 and 6 more]; MAPK1 [PMID 24397597, 24947867]; MAPK3 [PMID 24397597, 24947867]; MAPT [PMID 9260930, 11388889, 12110607, 16141367, 16142924, 19239227 and 6 more]; MET [PMID 24947867, 25971889]; MMP2 [PMID 20590612, 21867678, 22394507, 22871832, 24001813, 24947867 and 1 more]; MMP9 [PMID 15135307, 22595400, 24947867]; MT-ND1 [PMID 9260930, 9452319, 11388889, 12110607, 16141367, 16142924 and 6 more]; NFKB1 [PMID 18852136, 21857970, 24947867]; NFYA [PMID 19009557, 24947867]; NOTCH1 [PMID 21498710, 24947867, 25108166]; NQO2 [PMID 15350128, 24947867]; NR1I2 [PMID 24947867, 25106415, 26238175, 33049310]; PARP1 [PMID 9260930, 11388889, 12110607, 12168845, 12874837, 14625852 and 49 more]; PDGFB [PMID 9581680, 24947867]; PLAT [PMID 18419748, 24947867]; PON1 [PMID 15169886, 20728021, 24947867]; POTEE [PMID 24947867, 33765217].
SLC22A1 changes the state of POU5F1 [PMID 22132214, 25106415]; PPP3CA [PMID 19880376, 24947867]; PPP3R1 [PMID 19880376, 24947867]; PRL [PMID 21664031, 25106415]; PTGS2 [PMID 21857970, 24947867, 27279714]; PTK2 [PMID 9260930, 11181820, 11388889, 12110607, 12111836, 12523938 and 95 more]; RAF1 [PMID 9260930, 10737593, 11388889, 12110607, 16141367, 16142924 and 6 more]; RELA [PMID 18852136, 21857970, 24947867]; RIPK1 [PMID 25106415, 25412314]; RIPK3 [PMID 25106415, 25412314]; RUVBL2 [PMID 21798748, 24947867]; S100A4 [PMID 21924240, 24947867]; SF3B3 [PMID 21798748, 24947867]; SHBG [PMID 24947867, 25349334]; SLC6A3 [PMID 9260930, 11388889, 12110607, 16141367, 16142924, 17250655 and 6 more]; SMAD2 [PMID 15580028, 24947867]; SMAD3 [PMID 15580028, 24947867]; SMAD4 [PMID 15580028, 24947867]; SNCA [PMID 9260930, 11388889, 12110607, 16141367, 16142924, 19239227 and 9 more]; SP1 [PMID 15661808, 18377872, 18419748, 20148354, 24947867]; SQSTM1 [PMID 9260930, 11388889, 12110607, 16141367, 16142924, 19239227 and 6 more]; SREBF2 [PMID 20728021, 24947867, 25106415, 29499335]; ST13 [PMID 18655187, 24947867]; STAT1 [PMID 16077199, 24947867]; STAT3 [PMID 22394507, 24947867].
SLC22A1 changes the state of TCF4 [PMID 15670774, 24947867]; TGFB1 [PMID 7780149, 8157359, 24947867]; TGM2 [PMID 23117658, 24947867]; TNF [PMID 9260930, 11388889, 12110607, 16141367, 16142924, 17588137 and 25 more]; TP53 [PMID 19357179, 19424582, 24947867, 35435491]; TRADD [PMID 16077199, 24947867]; UBA1 [PMID 21798748, 24947867]; VEGFA [PMID 17973296, 19729006, 20153296, 23094058, 24947867]; VHL [PMID 17973296, 24947867]; XBP1 [PMID 19017364, 19428936, 22115781, 24947867].
SLC22A1 controls consumption of trospium chloride [PMID 25466967].
SLC22A1 has its expression controlled by AHR [PMID 27450509]; MYC; NCOA1 [PMID 26920453]; NR1I2 [PMID 26920453]; PPARA [PMID 19710929].
SLC22A1 is affected by (+)-artemisinin [PMID 27504015]; 1,1'-diethyl-2,2'-cyanine [PMID 11388889, 12110607]; 1,1,1-Trichloro-2-(o-chlorophenyl)-2-(p-chlorophenyl)ethane [PMID 24464585]; 17beta-estradiol [PMID 12110607, 20106945]; 2,3,7,8-tetrachlorodibenzodioxine [PMID 16054898, 20106945, 21215274, 25803276, 27450509]; 3,3',5,5'-tetrabromobisphenol A [PMID 27989701]; 3,4,8-Trimethyl-1H,2H,3H-imidazo[4,5-F]quinoxalin-2-imine [PMID 30189235]; 3-[2-(ethylamino)-1-hydroxyethyl]phenol [PMID 16263091]; 4,4'-sulfonyldiphenol [PMID 27989701]; Atropine [PMID 16263091, 21641380]; CGP 52608 [PMID 28238834]; Clonidine [PMID 16263091]; MeIQ [PMID 30189235]; Mefloquine [PMID 27504015]; N(alpha)-methyl-L-tryptophan [PMID 31054353]; N-Nitrosopyrrolidine [PMID 32234424]; N-methyl-4-phenylpyridinium [PMID 19357179]; Nadolol [PMID 21641380]; Nicotine [PMID 27450509]; O-methyleugenol [PMID 32234424]; Phenoxybenzamine [PMID 12110607]; Ranitidine [PMID 16141367, 16263091]; Rosiglitazone [PMID 25572481]; S-(1,2-dichlorovinyl)-L-cysteine [PMID 35811015]; Verapamil [PMID 21641380, 25466967, 25862123, 27450509, 27989701].
SLC22A1 is affected by acetamiprid [PMID 31364238]; aflatoxin B1 [PMID 20106945, 27153756]; all-trans-retinoic acid [PMID 33167477]; amiodarone [PMID 21641380]; amitriptyline [PMID 30189235, 31364238]; aristolochic acid A [PMID 33212167]; atazanavir sulfate [PMID 33819548]; atenolol [PMID 21641380]; atorvastatin [PMID 21641380]; benzo[a]pyrene [PMID 20106945, 27901495, 31830554, 32234424]; beta-carboline [PMID 30189235]; beta-naphthoflavone [PMID 22258563]; biphenyl-4-amine [PMID 27450509]; bisoprolol [PMID 21641380]; bisphenol A [PMID 27989701]; bisphenol F [PMID 27989701]; carvedilol [PMID 21641380]; chenodeoxycholic acid [PMID 27174168, 33819548]; chloroquine [PMID 27504015]; cimetidine [PMID 19357179]; cyclosporin A [PMID 20106945, 33819548]; deoxycholic acid [PMID 33819548]; dexamethasone [PMID 24399729]; diclofenac [PMID 12388633]; dieldrin [PMID 24464585].
SLC22A1 is affected by digoxin [PMID 21641380]; diltiazem [PMID 21641380]; diosmetin [PMID 28867436]; diphenhydramine [PMID 16263091]; endosulfan [PMID 24464585]; famotidine [PMID 16141367]; flecainide [PMID 21641380]; folic acid [PMID 20465997]; fonofos [PMID 22847954]; glycochenodeoxycholic acid [PMID 33819548]; glycocholic acid [PMID 33819548]; glycodeoxycholic acid [PMID 33819548]; harman [PMID 30189235]; heptachlor [PMID 24464585]; hexachlorocyclohexane [PMID 24464585]; hyperforin [PMID 26920453]; ibuprofen [PMID 12388633]; imidacloprid [PMID 31364238]; imipramine [PMID 24947867, 25106415]; indometacin [PMID 12388633]; ipratropium [PMID 21641380]; ketoprofen [PMID 12388633]; lidocaine [PMID 21641380]; lipopolysaccharide [PMID 35811015]; mefenamic acid [PMID 12388633].
SLC22A1 is affected by metformin [PMID 16141367]; metoprolol [PMID 21641380]; molsidomine [PMID 21641380]; monocrotaline [PMID 23831208]; nefazodone [PMID 33819548]; nifedipine [PMID 21641380]; nitenpyram [PMID 31364238]; ozone [PMID 35430440]; paracetamol [PMID 29067470, 33819548]; parathion [PMID 22847954]; perfluorobutanesulfonic acid [PMID 33772556]; perfluorononanoic acid [PMID 32588087]; perfluorooctane-1-sulfonic acid [PMID 32588087, 33772556]; perfluorooctanoic acid [PMID 33772556]; pirinixic acid [PMID 19710929]; prazosin [PMID 12110607]; progesterone [PMID 12110607]; propafenone [PMID 21641380]; propranolol [PMID 21641380]; pyrimethamine [PMID 27504015]; quinidine [PMID 16141367, 23831208, 24799337, 24947867]; quinine [PMID 16142924, 16263091, 19357179, 25844889, 27504015, 31830554]; rifampicin [PMID 26920453, 27199754]; silicon dioxide [PMID 23806026]; sodium arsenite [PMID 29301061].
SLC22A1 is affected by spironolactone [PMID 21641380]; sulindac [PMID 12388633]; talinolol [PMID 21641380]; tartrazine [PMID 33819548]; terbufos [PMID 22847954]; tetraethylammonium [PMID 16141367, 16142924, 19357179, 24799337, 32003934]; tetrahydropalmatine [PMID 23831208, 24799337]; thiacloprid [PMID 31364238]; trimethoprim [PMID 24947867]; troglitazone [PMID 25572481]; trospium chloride [PMID 25466967]; urethane [PMID 28818685]; valproic acid [PMID 29154799].
SLC22A1 is in a complex with NCOA1; RORA.